A schematic representation of main processes involved in rice drought memory response
Physiological and Transcriptome Analyses Reveal Short-Term Responses and Formation of Memory Under Drought Stress in Rice. Ping Li, et al. Front Genet. 2019;10:55. PMC6375884, F3

A schematic representation of main processes involved in rice drought memory response. The glycolysis pathway was actived under drought stress, the pyruvate generated was the precursor substance of pigment and signals of chloroplast, which activated upstream genes of ABA signaling. ABA signaling pathway played the central role signals to improve plant drought resistance by active the expression of TFs encoded in the nucleus, genes of energy metabolism in mitochondria, proline synthase and JAZs of JA signaling pathway. Broken lines indicate possible, but not confirmed, routes. Full lines represent the routes have been demonstrated in previous studies. Heatmap of memory transcripts involved in these pathways are shown.

Possible Homo sapiens genes, matched automatically to the figure's text: OGN, PSC, MYC, MYB, ERF
